pyruvate synthase (flavodoxin) subunit A
KEGG ortholog K28726
Symbol: porA
EC: 1.2.8.1

Reactions catalysed
Pyruvate + CoA + Oxidized flavodoxin <=> Acetyl-CoA + CO2 + Reduced flavodoxin (R10866)

Pathways
Pyruvate metabolism (map00620)
Carbon fixation pathways in prokaryotes (map00720)
Metabolic pathways (map01100)
Microbial metabolism in diverse environments (map01120)
Carbon metabolism (map01200)
2-Oxocarboxylic acid metabolism (map01210)

Modules
Reductive citrate cycle (Arnon-Buchanan cycle) (M00173)
Pyruvate oxidation, pyruvate => acetyl-CoA (M00307)
